Drug: Glycyrrhetinic acid (JAN)
KEGG drug D00156
Also called: Enoxolone (INN); Hidermart (TN)

## Properties
- Formula: C30H46O4
- Exact mass: 470.3396
- Mol weight: 470.68

## Efficacy
- Anti-inflammatory, Antipruritic

## Targets
- HSD11B1

## Pathways of the targets
- Steroid hormone biosynthesis (hsa00140)

## Classification
- Anatomical Therapeutic Chemical (ATC) classification > D DERMATOLOGICALS > D03 PREPARATIONS FOR TREATMENT OF WOUNDS AND ULCERS > D03A CICATRIZANTS > D03AX Other cicatrizants > D03AX10 Enoxolone
- Therapeutic category of drugs in Japan > 2  Agents affecting individual organs > 26  Epidermides > 264  Analgesics, anti-itchings, astringents, anti-inflammatory agents > 2649  Others
- Classification of Japanese OTC drugs > Agents for  urogenital organs and anus > 30 Hemorrhoid drugs for external use
- Classification of Japanese OTC drugs > Agents for integumentary system > 57 Analgesic, antipruritic, astringent, and anti-inflammatory remedies (incl. gel patches)
- Risk category of Japanese OTC drugs > Third-class OTC drugs > Inorganic and organic chemicals > Glycyrrhetinic acid
- Target-based classification of drugs > Enzymes > Oxidoreductases (EC1) > Dehydrogenases > HSD11B1

## Comment
- Same as: C02283
- Therapeutic category: 2649
- ATC code: D03AX10
- Product: D00156<JP>
- Product (mixture): D08716<JP>

## Cross-references
- CAS: 471-53-4
- PubChem: 7847224
- PDB-CCD: CBW[PDBj]
- LigandBox: D00156
- NIKKAJI: J5.943I
